Pathophysiology of thrombosis in IBD
International consensus on the prevention of venous and arterial thrombotic events in patients with inflammatory bowel disease. Pablo A. Olivera, et al. Nat Rev Gastroenterol Hepatol. 2021;18(12):857-873. PMC8395387, F2

This figure depicts the alterations involved in the increased risk of thrombosis in patients with inflammatory bowel disease (IBD): platelet alterations leading to activation; procoagulant alterations leading to activation of the coagulation cascade; dysregulated fibrinolysis. ADAMTS13, a disintegrin and metalloproteinase with a thrombospondin type 1 motif, member 13; GPIIb/GPIIIA, glycoprotein IIb/IIIa; PAI1, plasminogen activator inhibitor 1; PAR, protease-activated receptor; PF4, platelet factor 4; TAFI, thrombin-activatable fibrinolysis inhibitor; TF, tissue factor; TFPI, tissue factor pathway inhibitor; tPA, tissue plasminogen activator; uPA, urokinase-type plasminogen activator; VWF, von Willebrand factor. Elements of Fig. 2 adapted with permission from ref., Elsevier.

Possible Homo sapiens genes, matched automatically to the figure's text: TFPI, TF, PLG, ADAMTS13, VWF, PF4
